NEFM
Organism: Homo sapiens
Identifier: P07197
Protein name: Neurofilament medium polypeptide

Regulation collected from pathway and interaction resources:
CDK5 (Cyclin-dependent kinase 5) inhibits NEFM [SIGNOR; PMID 28634551]
MAPK1 (Mitogen-activated protein kinase 1) inhibits NEFM [CA1, Cui2007, Wang; PMID 9592082]
Signalling regulators without a cited paper, each acts on NEFM: ATM [SPIKE]
CHD8 (ATP-dependent chromatin remodeler CHD8) represses transcription of NEFM [SIGNOR; PMID 32839322]
MYC (Myc proto-oncogene protein) induces transcription of NEFM [DoRothEA-A, HTRI, HTRIdb, RegNetwork, TRED, DoRothEA confidence A; PMID 12695333]
Binding partners, no direction known: JUN [HINT, Lit-BM-17; PMID 20195357, 25609649]; NEFL [HINT, HuRI, IntAct; PMID 33961781, 32296183]; VIM [HINT, HuRI, IntAct; PMID 33961781, 35271311, 32296183]

Intercellular roles and location: intracellular